Schiff Bases
Homo sapiens, Comparative Toxicogenomics Database, MeSH D012545

Interactions in context:
- [Cobalt binds to Schiff Bases] which results in increased expression of BAX protein (PMID 34157415)
- [Cobalt binds to Schiff Bases] which results in decreased expression of BCL2 protein (PMID 34157415)
- [oxovanadium IV binds to Schiff Bases] which results in decreased activity of PTPN1 protein (PMID 22864521)
- [oxovanadium IV binds to Schiff Bases] which results in decreased activity of PTPN11 protein (PMID 22864521)
- [oxovanadium IV binds to Schiff Bases] which results in decreased activity of PTPN2 protein (PMID 22864521)
- [oxovanadium IV binds to Schiff Bases] which results in decreased activity of PTPN6 protein (PMID 22864521)
- [oxovanadium IV binds to Schiff Bases] which results in decreased activity of PTPN9 protein (PMID 22864521)

Effects on cell and tissue processes:
- [Cobalt binds to Schiff Bases] which results in increased negative regulation of cell population proliferation, in A549 Cells (PMID 34157415)
- [Cobalt binds to Schiff Bases] which results in increased negative regulation of cell population proliferation, in MCF-7 Cells (PMID 34157415)
- [Cobalt binds to Schiff Bases] which results in increased negative regulation of mitochondrial membrane potential, in A549 Cells (PMID 34157415)
- [Cobalt binds to Schiff Bases] which results in increased negative regulation of mitochondrial membrane potential, in MCF-7 Cells (PMID 34157415)
- [Cobalt binds to Schiff Bases] which results in increased positive regulation of apoptotic process, in MCF-7 Cells (PMID 34157415)
- [Cobalt binds to Schiff Bases] which results in increased positive regulation of apoptotic process, in A549 Cells (PMID 34157415)
- [Cobalt binds to Schiff Bases] which results in increased positive regulation of reactive oxygen species biosynthetic process, in MCF-7 Cells (PMID 34157415)
- [Cobalt binds to Schiff Bases] which results in increased positive regulation of reactive oxygen species biosynthetic process, in A549 Cells (PMID 34157415)
